Diverse roles of the Hippo pathway in epithelial cells and progenitor cells
Divergent roles of the Hippo pathway in the pathogenesis of idiopathic pulmonary fibrosis: tissue homeostasis and fibrosis. Ryusuke Kizawa, et al. Inflamm Regen. 2023;43(3):45. PMC10512581, F2

Diverse roles of the Hippo pathway in epithelial cells and progenitor cells. a The Hippo pathway is involved in fundamental cellular functions, such as proliferation, differentiation, regeneration, cellular senescence, and regulated cell death. The appropriate regulation of the Hippo pathway in lung epithelial cells is essential for the maintenance of tissue homeostasis. Observed in IPF lungs are dysfunctional epithelial cells. In particular, epithelial cells with impaired differentiation, leading to features of both basal and mesenchymal cells, have been revealed as pathogenic epithelial populations. Furthermore, increased senescent cells and cells undergoing cell death due to repetitive cellular stresses play an important role in the progression of IPF. b Alveoli are lined by AT1 and AT2 cells. In acute lung injury, NF-κB is upregulated in the AT2 cells, and inflammation occurs. In response to the damage, YAP is activated in AT2 cells and promotes their proliferation. Furthermore, YAP induces IκBα expression in AT2 cells for resolution of the inflammation. In addition, upregulated YAP causes AT2 cells to differentiate into AT1 cells to promote tissue repair. c In the airway, basal progenitor cells and secretory cells comprise the pseudostratified epithelial architecture. Both types of cells transit reciprocally between each other, depending on YAP expression. When YAP is downregulated in basal progenitor cells, which then differentiate into secretory cells. In contrast, increased YAP expression in the differentiated cells causes them to dedifferentiate and acquire stemness. On the other hand, YAP overexpression in basal progenitor cells leads to their proliferation and stratification. With these findings, YAP can be considered a key factor for regulating tissue regeneration after injury by balancing quiescent and proliferative states

Text mining of the figure suggests these Homo sapiens genes: AGTR1, ATM, SLC33A1, PGR-AS1, NFKB1, RELA, RELB, REL, NFKB2, AGTR2, YAP1, NFKBIA
